APOC3, apolipoprotein C-III (Homo sapiens)

Lipid-related gene in the LIPID MAPS Proteome Database (LMP000407). Gene ID 345. UniProt P02656.

Synonyms: APOCIII; HALP2
Map Location: 11q23.3
Summary: Apolipoprotein C-III is a very low density lipoprotein (VLDL) protein. APOC3 inhibits lipoprotein lipase and hepatic lipase; it is thought to delay catabolism of triglyceride-rich particles. The APOA1, APOC3 and APOA4 genes are closely linked in both rat and human genomes. The A-I and A-IV genes are transcribed from the same strand, while the A-1 and C-III genes are convergently transcribed. An increase in apoC-III levels induces the development of hypertriglyceridemia. [provided by RefSeq, Jul 2008]
KEGG pathways: PPAR signaling pathway
Reactome pathways: HDL-mediated lipid transport; Retinoid metabolism and transport
GO function: lipid binding (IEA)
GO process: cellular response to glucose stimulus (IEA); cholesterol metabolic process (IEA); inflammatory response (IEA); lipid transport (IEA); lipoprotein metabolic process (IEA); lipoprotein transport (IEA); response to drug (IEA); response to nutrient (IEA); response to peptide hormone (IEA); triglyceride catabolic process (IEA); triglyceride mobilization (IEA)
GO component: extracellular space (IEA)
Domains: Apolipoprotein CIII